Pathway: betaine biosynthesis via choline pathway
Organism: Shigella flexneri serotype 5b (strain 8401)

Class: Amine and polyamine biosynthesis

Regulator: HTH-type transcriptional regulator BetI, gene betI (SFV_0324), UniProt Q0T7M8
  Function: Repressor involved in the biosynthesis of the osmoprotectant glycine betaine. It represses transcription of the choline transporter BetT and the genes of BetAB involved in the synthesis of glycine betaine (By similarity).

Sub-pathway: betaine aldehyde from choline (cytochrome c reductase route)
Step 1 of 1: Oxygen-dependent choline dehydrogenase, gene betA (SFV_0322), UniProt Q0T7N0, EC 1.1.99.1, 1.2.1.8
  choline + A = betaine aldehyde + AH2 [RHEA:17433]
  betaine aldehyde + NAD(+) + H2O = glycine betaine + NADH + 2 H(+) [RHEA:15305]
  Cofactors: FAD
  Evidence for the pathway: by sequence model

Sub-pathway: betaine from betaine aldehyde
Step 1 of 1: Betaine aldehyde dehydrogenase, gene betB (SFV_0323), UniProt Q0T7M9, EC 1.2.1.8
  betaine aldehyde + NAD(+) + H2O => glycine betaine + NADH + 2 H(+) [RHEA:15305]
  Cofactors: K(+)
  Function: Involved in the biosynthesis of the osmoprotectant glycine betaine. Catalyzes the irreversible oxidation of betaine aldehyde to the corresponding acid.
  Evidence for the pathway: by sequence model
